Ortholog: anaphase-promoting complex subunit 12
KEGG ortholog K03359
Symbol: APC12, CDC26

Pathways:
Cell cycle (map04110)
Cell cycle - yeast (map04111)
Meiosis - yeast (map04113)
Oocyte meiosis (map04114)
Ubiquitin mediated proteolysis (map04120)
Progesterone-mediated oocyte maturation (map04914)
Human T-cell leukemia virus 1 infection (map05166)

Functional classification:
KEGG Orthology (KO) > Brite Hierarchies > Protein families: genetic information processing > Ubiquitin system
KEGG Orthology (KO) > Brite Hierarchies > Protein families: genetic information processing > Chromosome and associated proteins
Ubiquitin system > Ubiquitin ligases (E3) > Multi subunit type E3 > APC/C > Other subunits
Chromosome and associated proteins > Eukaryotic type > Sister chromatid separation proteins > APC/C complex

Genes in model organisms:
Homo sapiens (human): CDC26
Mus musculus (house mouse): Cdc26
Saccharomyces cerevisiae (budding yeast): CDC26
Rattus norvegicus (rat): Cdc26
Danio rerio (zebrafish): cdc26

References:
Gmachl M et al. The RING-H2 finger protein APC11 and the E2 enzyme UBC4 are sufficient to ubiquitinate substrates of the anaphase-promoting complex. Proc Natl Acad Sci U S A 97:8973-8 (2000) doi:10.1073/pnas.97.16.8973
Araki H et al. The CDC26 gene of Saccharomyces cerevisiae is required for cell growth only at high temperature. Mol Gen Genet 231:329-31 (1992) PMID:1736102
